BRCA1
Type: protein
Organism: Homo sapiens
Identifier: P38398
Protein name: Breast cancer type 1 susceptibility protein

Curated causal relations that act on it:
- Fanconi anemia ID complex (complex: FANCD2, FANCI) up-regulates BRCA1 (indirect).
  Evidence (PMID 18985065): Once monoubiquitinated, the ID complex becomes associated with chromatin and is redistributed to DNA-damage sites, forming foci that are visible by immunofluorescence and colocalizing with other DNA-repair molecules, notably BRCA1, BRCA2 and γH2AX.
- ABRAXAS1 (BRCA1-A complex subunit Abraxas 1) up-regulates BRCA1 by binding.
  Evidence (PMID 17525340; Homo sapiens): Full length abraxas binds the brct-repeats of brca1the rap80-abraxas complex may help recruit brca1 to dna damage sites in part through recognition of ubiquitinated proteins
- BARD1 (BRCA1-associated RING domain protein 1) up-regulates BRCA1 by binding.
  Evidence (PMID 20029420; Homo sapiens): Brac1 dimerizes with brca1?associated Ring domain protein 1 (bard1) to yield a functional e3 ligase.
- BRIP1 (Fanconi anemia group J protein) up-regulates the activity of BRCA1 by binding.
  Evidence (PMID 11301010; Homo sapiens, MCF-7 cell, HCC-1937 cell): BRCA1 interacts in vivo with a novel protein, BACH1, a member of the DEAH helicase family. BACH1 binds directly to the BRCT repeats of BRCA1. Moreover, BACH1 likely contributes to the DNA repair function of BRCA1 [].
- HDLBP (Vigilin) up-regulates the activity of BRCA1 by binding.
  Evidence (PMID 33941620; Homo sapiens, breast cancer cell): We show that vigilin interacts with the DNA damage response (DDR) proteins RAD51 and BRCA1, and vigilin depletion impairs their recruitment to DSB sites.
- PALB2 (Partner and localizer of BRCA2) up-regulates the activity of BRCA1 by binding.
  Evidence (PMID 19369211; Homo sapiens, U2-OS cell): The BRCA1-PALB2 interaction is required for homologous recombination repair.Here, we report that PALB2, the partner and localizer of BRCA2, binds directly to BRCA1, and serves as the molecular scaffold in the formation of the BRCA1-PALB2-BRCA2 complex.
- RAD50 (DNA repair protein RAD50) up-regulates BRCA1 by binding.
  Evidence (PMID 10426999; Homo sapiens, breast cancer cell): Brca1 interacts in vitro and in vivo with hrad50. Brca1 is important for the cellular responses to dna damage that are mediated by the hrad50-hmre11-p95 complex.
- UIMC1 (BRCA1-A complex subunit RAP80) up-regulates BRCA1 by binding.
  Evidence (PMID 17525342; Homo sapiens, breast cancer cell): Rap80 specifically recruits brca1 to dna damage sites and functions with brca1 in g2/m checkpoint control
- AKT (protein family: AKT1, AKT2, AKT3) up-regulates BRCA1 by phosphorylation at Thr509 (LKRKRRPtSGLHPED), Ser694 (QTSKRHDsDTFPELK).
  Evidence (PMID 17428466; Homo sapiens, breast cancer cell): Phosphatidylinositol 3-kinase/akt signaling enhances nuclear localization and transcriptional activity of brca1. mutation of threonine 509 in brca1, the site of akt phosphorylation, to an alanine, attenuates the ability of heregulin to induce brca1 nuclear accumulation
  Evidence (PMID 20085797; Homo sapiens, breast cancer cell): We identify a novel akt phosphorylation site in brca1 at s694 which is responsive to activation of these signaling pathways. These data suggest akt phosphorylation of brca1 increases total protein expression by preventing proteasomal degradation
- AKT1 (RAC-alpha serine/threonine-protein kinase) up-regulates BRCA1 by phosphorylation at Thr509 (LKRKRRPtSGLHPED), Ser694 (QTSKRHDsDTFPELK).
  Evidence (PMID 17428466; Homo sapiens, breast cancer cell): Phosphatidylinositol 3-kinase/akt signaling enhances nuclear localization and transcriptional activity of brca1. mutation of threonine 509 in brca1, the site of akt phosphorylation, to an alanine, attenuates the ability of heregulin to induce brca1 nuclear accumulation
  Evidence (PMID 20085797; Homo sapiens): We identify a novel akt phosphorylation site in brca1 at s694 which is responsive to activation of these signaling pathways. These data suggest akt phosphorylation of brca1 increases total protein expression by preventing proteasomal degradation
- ATM (Serine-protein kinase ATM) up-regulates BRCA1 by phosphorylation at Ser1387 (EDCSGLSsQSDILTT), Ser1457 (SEKAVLTsQKSSEYP), Ser1466 (KSSEYPIsQNPEGLS), Ser1330 (QMRHQSEsQGVGLSD), Ser1497 (EPGVERSsPSKCPSL), Ser1524 (LQNRNYPsQEELIKV), Ser1423 (AVLEQHGsQPSNSYP), Ser1542 (EEQQLEEsGPHDLTE).
  Evidence (PMID 12183412; Homo sapiens, breast cancer cell): Phosphorylation of serine 1387 in brca1 is specifically required for the atm-mediated s-phase checkpoint after ionizing irradiation.We recently reported that brca1 function is required for appropriate cell cycle arrests after ionizing irradiation in both the s-phase and the g2 phase of the cell cycle. We also found that mutation of serine 1423 in brca1, a target of atm phosphorylation, abrogates the g2-m checkpoint but not the ionizing irradiation-induced s-phase checkpoint. Here we demonstrate that mutation of serine 1387 in brca1, another target of atm phosphorylation, conversely abrogates the radiation-induced s-phase arrest but does not affect the g2-m checkpoint.
  Evidence (PMID 10550055; Homo sapiens, breast cancer cell): The brca1 (breast cancer gene 1) tumor suppressor protein is phosphorylated in response to dna damage. phosphorylation of brca1 by the checkpoint kinase atm may be critical for proper responses to dna double-strand breaks
  Evidence (PMID 19683496; Homo sapiens, lung cancer cell): However, shrna-mediated depletion of cdk1 alone or small molecule cdk1 inhibition abrogated s phase cell-cycle arrest and the phosphorylation of a subset of atr/atm targets after dna damage. Loss of dna damage-induced checkpoint control was caused by a reduction in formation of brca1-containing foci. Mutation of brca1 at s1497 and s1189/s1191 resulted in loss of cdk1-mediated phosphorylation and also compromised formation of brca1-containing foci.
  Evidence (PMID 10550055; Homo sapiens, breast cancer cell): The brca1 (breast cancer gene 1) tumor suppressor protein is phosphorylated in response to dna damage. phosphorylation of brca1 by the checkpoint kinase atm may be critical for proper responses to dna double-strand breaks. Phosphorylation of brca1 on ser1423 and ser1524 by atm
  Evidence (PMID 10550055; Homo sapiens, breast cancer cell): Results from this study indicate that the checkpoint protein kinase atm (mutated in ataxia telangiectasia) was required for phosphorylation of brca1 in response to ionizing radiation. Brca1 is phosphorylated at tyrosine residues in an atm-dependent, radiation-dependent manner.
  Evidence (PMID 10550055; Homo sapiens, breast cancer cell): Phosphorylation of serine 1387 in brca1 is specifically required for the atm-mediated s-phase checkpoint after ionizing irradiation.We recently reported that brca1 function is required for appropriate cell cycle arrests after ionizing irradiation in both the s-phase and the g2 phase of the cell cycle. We also found that mutation of serine 1423 in brca1, a target of atm phosphorylation, abrogates the g2-m checkpoint but not the ionizing irradiation-induced s-phase checkpoint. Here we demonstrate that mutation of serine 1387 in brca1, another target of atm phosphorylation, conversely abrogates the radiation-induced s-phase arrest but does not affect the g2-m checkpoint.
  Evidence (PMID 10550055; Homo sapiens, breast cancer cell): However, shrna-mediated depletion of cdk1 alone or small molecule cdk1 inhibition abrogated s phase cell-cycle arrest and the phosphorylation of a subset of atr/atm targets after dna damage. Loss of dna damage-induced checkpoint control was caused by a reduction in formation of brca1-containing foci. Mutation of brca1 at s1497 and s1189/s1191 resulted in loss of cdk1-mediated phosphorylation and also compromised formation of brca1-containing foci.
  Evidence (PMID 12024016; Homo sapiens): Results from this study indicate that the checkpoint protein kinase atm (mutated in ataxia telangiectasia) was required for phosphorylation of brca1 in response to ionizing radiation. Brca1 is phosphorylated at tyrosine residues in an atm-dependent, radiation-dependent manner.
- ATR (Serine/threonine-protein kinase ATR) up-regulates the activity of BRCA1 by phosphorylation at Ser1143 (PMGSSHAsQVCSETP), Thr1394 (SQSDILTtQQRDTMQ), Ser1423 (AVLEQHGsQPSNSYP), Ser1457 (SEKAVLTsQKSSEYP), Ser1280 (QVILAKAsQEHHLSE), Ser1387 (EDCSGLSsQSDILTT).
  Evidence (PMID 11114888; Homo sapiens, HEK-293T cell): Of the four potential phosphoacceptor sites in the BRCA1 (1005–1313) fragment (Ser 1143, Ser 1239, Ser 1280, Ser 1298), Ala substitutions at two sites, Ser 1143 and Ser 1280, reduced the in vitro phosphorylation of GST–BRCA1 (1005–1313) by ATR, whereas substitution of Ser 1239 or Ser 1298 with Ala had little or no effect (Fig. 2C; data not shown). A Ser 1143/Ser 1280 double mutant was a poor substrate for ATR, suggesting that these are the two major in vitro phosphorylation sites on this BRCA1 fragment.   Together, these results demonstrate that ATR and BRCA1 are components of the same genotoxic stress-responsive pathway, and that ATR directly phosphorylates BRCA1 in response to damaged DNA or stalled DNA replication.
  Evidence (PMID 11114888; Homo sapiens, HEK-293T cell): Although no single mutation eliminated the GST–BRCA1 (1314–1863) electrophoretic mobility shift, a quadruple mutant (GST–BRCA14A) containing Ala substitutions at Ser 1387, Thr 1394, Ser 1423, and Ser 1457 showed no alteration in electrophoretic mobility after phosphorylation by ATR-containing immune complexes (Fig.2D). The total incorporation of 32Pi into the GST–BRCA14Asubstrate was reduced by 70% relative to that obtained with wild-type GST–BRCA1 (1314–1863), suggesting that these four residues account for most, but not all of the phosphorylation sites in this fragment.   Together, these results demonstrate that ATR and BRCA1 are components of the same genotoxic stress-responsive pathway, and that ATR directly phosphorylates BRCA1 in response to damaged DNA or stalled DNA replication.
  Evidence (PMID 11278964; Homo sapiens, lymphoblastoid cell line): Brca1 is phosphorylated at ser-1423 and ser-1524 after ir and uv;however, ser-1387 is specifically phosphorylated after ir, and ser-1457 is predominantly phosphorylated after uv.atr controls brca1 phosphorylation in vivo. Taken together, our results support a model in which atm and atr act in parallel but somewhat overlapping pathways of dna damage signaling but respond primarily to different types of dna lesion.
- ATR (Serine/threonine-protein kinase ATR) up-regulates BRCA1 by phosphorylation.
  Evidence (PMID 23422745; Homo sapiens): The phosphorylation of atr and atm substrates, chk1, chk2, h2ax, and brca1 was significantly reduced or abrogated in mutant cells.
- AURKA (Aurora kinase A) up-regulates BRCA1 by phosphorylation at Ser308 (KAEFCNKsKQPGLAR).
  Evidence (PMID 14990569; Homo sapiens): Previous studies have shown that the brca1 breast cancer tumor suppressor also localizes to the centrosome and that brca1 inactivation results in loss of the g(2)-m checkpoint. We demonstrate here that aurora-a physically binds to and phosphorylates brca1. We propose that brca1 phosphorylation by aurora-a plays a role in g(2) to m transition of cell cycle
- CDK1 (Cyclin-dependent kinase 1) up-regulates BRCA1 by phosphorylation at Ser1191 (GELSRSPsPFTHTHL), Ser1189 (QKGELSRsPSPFTHT), Ser1497 (EPGVERSsPSKCPSL).
  Evidence (PMID 19683496; Homo sapiens, lung cancer cell): However, shrna-mediated depletion of cdk1 alone or small molecule cdk1 inhibition abrogated s phase cell-cycle arrest and the phosphorylation of a subset of atr/atm targets after dna damage. Loss of dna damage-induced checkpoint control was caused by a reduction in formation of brca1-containing foci. Mutation of brca1 at s1497 and s1189/s1191 resulted in loss of cdk1-mediated phosphorylation and also compromised formation of brca1-containing foci.
  Evidence (PMID 10550055; Homo sapiens, breast cancer cell): However, shrna-mediated depletion of cdk1 alone or small molecule cdk1 inhibition abrogated s phase cell-cycle arrest and the phosphorylation of a subset of atr/atm targets after dna damage. Loss of dna damage-induced checkpoint control was caused by a reduction in formation of brca1-containing foci. Mutation of brca1 at s1497 and s1189/s1191 resulted in loss of cdk1-mediated phosphorylation and also compromised formation of brca1-containing foci.
- CDK2 (Cyclin-dependent kinase 2) up-regulates BRCA1 by phosphorylation at Ser1497 (EPGVERSsPSKCPSL).
  Evidence (PMID 19683496; Homo sapiens, lung cancer cell): However, shrna-mediated depletion of cdk1 alone or small molecule cdk1 inhibition abrogated s phase cell-cycle arrest and the phosphorylation of a subset of atr/atm targets after dna damage. Loss of dna damage-induced checkpoint control was caused by a reduction in formation of brca1-containing foci. Mutation of brca1 at s1497 and s1189/s1191 resulted in loss of cdk1-mediated phosphorylation and also compromised formation of brca1-containing foci.
  Evidence (PMID 10550055; Homo sapiens): However, shrna-mediated depletion of cdk1 alone or small molecule cdk1 inhibition abrogated s phase cell-cycle arrest and the phosphorylation of a subset of atr/atm targets after dna damage. Loss of dna damage-induced checkpoint control was caused by a reduction in formation of brca1-containing foci. Mutation of brca1 at s1497 and s1189/s1191 resulted in loss of cdk1-mediated phosphorylation and also compromised formation of brca1-containing foci.
- CHEK2 (Serine/threonine-protein kinase Chk2) up-regulates BRCA1 by phosphorylation at Ser988 (PPLFPIKsFVKTKCK).
  Evidence (PMID 14701743; Homo sapiens, breast cancer cell): In this study, we tested the hypothesis that the brca1-mediated regulation of recombination requires the chk2- and atm-dependent phosphorylation sites.
- FRK (Tyrosine-protein kinase FRK) stabilizes BRCA1 by phosphorylation at Tyr1552 (HDLTETSyLPRQDLE).
  Evidence (PMID 29156836; Homo sapiens, HCC-1937 cell): Herein, we demonstrate that Fyn-related kinase (Frk)/Rak plays an important role in maintaining genomic stability, possibly in part through positively regulating BRCA1 protein stability and function via tyrosine phosphorylation on BRCA1 Tyr1552. Rak-mediated tyrosine phosphorylation of BRCA1 is essential for its stability and function
- RBBP8 (DNA endonuclease RBBP8) up-regulates the activity of BRCA1 by relocalization; target in BRCC ubiquitin ligase complex.
  Evidence (PMID 24832651): DNA damage activates ATM and CHK2 kinases, which mediate phosphorylation of CtIP and BRCA1. Phosphorylated CtIP associates with BRCA1 and with the MRN complex leading to the recruitment of the BRCC complex at the site of DNA damage where HR is initiated.
- ASPM (Abnormal spindle-like microcephaly-associated protein) increases the expression of BRCA1 by transcriptional regulation (indirect).
  Evidence (PMID 16123590): Here, we report that downregulation of endogenous ASPM by siRNA decreases protein levels of endogenous BRCA1. ASPM localizes to the centrosome in interphase and to the spindle poles from prophase through telophase. These findings indicate that ASPM may be involved in mitotic spindle function, possibly, through regulation of BRCA1.
- Ub:E2 (complex: E2 conjugating enzyme, Ubiquitin) up-regulates the activity of BRCA1 by ubiquitination.
  Evidence (PMID 34199813; Homo sapiens): The ubiquitination process is mediated sequentially by three classes of enzymes consisting of a Ub-activating enzyme E1, a Ub-conjugating enzyme E2, and a Ub ligase E3. Ub is first activated by E1 in an adenosine 5′-triphosphate (ATP)-dependent manner t
- FBXO44 (F-box only protein 44) destabilizes BRCA1 by binding.
  Evidence (PMID 23086937; in vitro): The F-box protein FBXO44 mediates BRCA1 ubiquitination and degradation. The Skp1-Cul1-F-box-protein44 (SCF(FBXO44)) complex ubiquitinates full-length BRCA1 in vitro.
- CASP3 (Caspase-3) destabilizes BRCA1 by cleavage at Asp1155 (ETPDDLLdDGEIKED).
  Evidence (PMID 12149654; Homo sapiens): We demonstrate the cleavage and the consequential downregulation of full-length BRCA1 by caspase-3 during UV-induced apoptosis. Finally, mutation of a caspase-3 specific cleavage site (D/A1154) rendered BRCA1 non-cleavable.
- Caspase 3 complex (complex: CASP3) destabilizes BRCA1 by cleavage at Asp1155 (ETPDDLLdDGEIKED).
  Evidence (PMID 12149654; Homo sapiens): We demonstrate the cleavage and the consequential downregulation of full-length BRCA1 by caspase-3 during UV-induced apoptosis. Finally, mutation of a caspase-3 specific cleavage site (D/A1154) rendered BRCA1 non-cleavable.
- PPP1CA (Serine/threonine-protein phosphatase PP1-alpha catalytic subunit) down-regulates the activity of BRCA1 by dephosphorylation at Ser988 (PPLFPIKsFVKTKCK), Ser1423 (AVLEQHGsQPSNSYP), Ser1524 (LQNRNYPsQEELIKV).
  Evidence (PMID 17603999; Homo sapiens, HEK-293 cell): Protein kinases involved in the DNA damage checkpoint control, such as ATM, ATR, and hCds1/Chk2, have been shown to phosphorylate and activate BRCA1 upon DNA damage.  Altogether, these results indicate that PP1α specifically dephosphorylates BRCA1 at multiple serine sites, including S988 [12], S1423, and S1524.
- CDK4 (Cyclin-dependent kinase 4) down-regulates BRCA1 by phosphorylation at Ser632 (LVVSRNLsPPNCTEL); acting in CyclinD/CDK4.
  Evidence (PMID 17334399; Homo sapiens, breast cancer cell): In particular, we have identified ser 632 of brca1 as a cyclin d1/cdk4 phosphorylation site in vitro. Using chromatin immunoprecipitation assays, we observed that the inhibition of cyclin d1/cdk4 activity resulted in increased brca1 dna binding at particular promoters in vivo.
- CyclinD/CDK4 (complex: CDK4, CCND1) down-regulates BRCA1 by phosphorylation at Ser632 (LVVSRNLsPPNCTEL).
  Evidence (PMID 17334399; Homo sapiens, breast cancer cell): In particular, we have identified ser 632 of brca1 as a cyclin d1/cdk4 phosphorylation site in vitro. Using chromatin immunoprecipitation assays, we observed that the inhibition of cyclin d1/cdk4 activity resulted in increased brca1 dna binding at particular promoters in vivo.
- Cullin 1-RBX1-Skp1 (complex: RBX1, SKP1, CUL1) destabilizes BRCA1 by polyubiquitination.
  Evidence (PMID 23086937; in vitro): The F-box protein FBXO44 mediates BRCA1 ubiquitination and degradation. The Skp1-Cul1-F-box-protein44 (SCF(FBXO44)) complex ubiquitinates full-length BRCA1 in vitro.
- CTBP1 (C-terminal-binding protein 1) represses the expression of BRCA1 by transcriptional regulation.
  Evidence (PMID 21681822; Homo sapiens): Carboxyl-terminal binding protein 1 (CtBP1) is a transcriptional co-repressor with oncogenic potential. We found CtBP1 was recruited to the promoter regions of Brca1 and E-cadherin genes in breast cancer cells.
  Evidence (PMID 23303449; Homo sapiens): Our findings suggest an important role of CtBP1 in the transcriptional control of p16INK4a and Brca1[.]. Breast Cancer Susceptibility Gene 1(Brca1), a core protein in DNA damage repair, was repressed by CtBP1 in melanoma cells.
- HERC2 (E3 ubiquitin-protein ligase HERC2) destabilizes BRCA1 by ubiquitination.
  Evidence (PMID 20631078; Homo sapiens): HERC2 ubiquitinates BRCA1; this reaction depends on Cys(4762) of HERC2, the catalytic ubiquitin binding site, and the degron of BRCA1. Significantly, HERC2 depletion antagonizes the effects of BARD1 depletion by restoring BRCA1 expression and G(2)-M checkpoint activity.
- HUWE1 (E3 ubiquitin-protein ligase HUWE1) destabilizes BRCA1 by ubiquitination.
  Evidence (PMID 24472556; Homo sapiens): Collectively, these data indicate that HUWE1 targets BRCA1, but not BARD1, for polyubiquitination and degradation.Because HUWE1 promotes BRCA1 ubiquitination and degradation, we wondered whether it might contribute to the reduced BRCA1 protein levels in sporadic breast cancer.
- ATM (Serine-protein kinase ATM) acts, with unknown effect, on BRCA1 by phosphorylation at Ser1524 (LQNRNYPsQEELIKV).
  Evidence (PMID 10550055; Homo sapiens, breast cancer cell): The brca1 (breast cancer gene 1) tumor suppressor protein is phosphorylated in response to dna damage. Results from this study indicate that the checkpoint protein kinase atm (mutated in ataxia telangiectasia) was required for phosphorylation of brca1 in response to ionizing radiation. Atm resides in a complex with brca1 and phosphorylated brca1 in vivo and in vitro in a region that contains clusters of serine-glutamine residues. Phosphorylation of this domain appears to be functionally important because a mutated brca1 protein lacking two phosphorylation sites failed to rescue the radiation hypersensitivity of a brca1-deficient cell line.Atm-dependent phosphorylation of ser1423 or ser1524 also occurred in vivo,
- CSNK2A1 (Casein kinase II subunit alpha) acts, with unknown effect, on BRCA1 by phosphorylation at Ser1572 (ESGISLFsDDPESDP).
  Evidence (PMID 10403822; in vitro): Subsequent studies showed that BRCA1 was phosphorylated in vitro by CK2. An analysis by site directed mutagenesis of BRCA1 showed that in vitro phosphorylation by CK2 required a serine at aa1572. These data implicate CK2 as a potential mediator of BRCA1 activity.
- CSNK2B (Casein kinase II subunit beta) acts, with unknown effect, on BRCA1 by phosphorylation at Ser1572 (ESGISLFsDDPESDP).
  Evidence (PMID 10403822; in vitro): Subsequent studies showed that BRCA1 was phosphorylated in vitro by CK2. An analysis by site directed mutagenesis of BRCA1 showed that in vitro phosphorylation by CK2 required a serine at aa1572. These data implicate CK2 as a potential mediator of BRCA1 activity.